violacein biosynthesis protein VioE
KEGG ortholog K20088
Symbol: vioE

Reactions catalysed
* 2 IPA imine <=> Protodeoxyviolaceinic acid (R11131)

Pathways
* Staurosporine biosynthesis (map00404)
* Metabolic pathways (map01100)
* Biosynthesis of secondary metabolites (map01110)
* Quorum sensing (map02024)

Modules
* Violacein biosynthesis, tryptophan => violacein (M00808)

References
* Hirano S et al. Crystal structure of VioE, a key player in the construction of the molecular skeleton of violacein. J Biol Chem 283:6459-66 (2008) doi:10.1074/jbc.M708109200
